Protein: Dok1 (docking protein 1)
Organism: Mus musculus
Source: PhosphoSitePlus regulatory sites
Protein type: Adaptor/scaffold; Motility/polarity/chemotaxis
UniProt: P97465

Modified sites with a known effect (4):
- Y146 phosphorylation: EMLENSLySPTWEGS | function: molecular association, regulation | process: cell cycle regulation; cell motility, altered; cell growth, altered | protein binding: DOK1 (induced) | PMID 11042170; 18515860
- Y295 phosphorylation: LGSPPALyAEPLDSL | function: molecular association, regulation | process: cell growth, inhibited | protein binding: RASA1 (induced) | PMID 25043303
- Y361 phosphorylation: DSKEDPIyDEPEGLA | function: molecular association, regulation | process: cell growth, inhibited; cytoskeletal reorganization | protein binding: RASA1 (induced); NCK1 (induced) | PMID 10202139; 12087092; 15148308; 25043303
- Y376 phosphorylation: PAPPRGLyDLPQEPR | process: cell cycle regulation; cell motility, altered | PMID 18515860
